# IscR regulon

Organism: Photobacterium profundum SS9
Source: RegPrecise 3
Regulator type: Transcription factor
Regulation mode: activator (repressor)
Size: 10 genes in 3 operons
Method: comparative genomics reconstruction; positions are relative to the first gene's start codon

Regulated operons:
Operon nfuA
  Site: AAATCTTACTAAATAGGTCAGGTAT at -37 (score 5.3)
  nfuA (PBPRA0177): NfuA Fe-S protein maturation
Operon iscR-iscS-iscU-iscA-hscB-hscA-fdx-yfhJ
  Sites: AAACCTGACTAAAATCGTCAGGTAA at -91 (score 6.4); ATACTTGACCATTTTAGTCGGGTAT at -66 (score 7.1)
  iscR (PBPRA0749): Iron-sulfur cluster regulator IscR
  iscS (PBPRA0750): Cysteine desulfurase (EC 2.8.1.7), IscS subfamily
  iscU (PBPRA0751): Iron-sulfur cluster assembly scaffold protein IscU
  iscA (PBPRA0752): Iron binding protein IscA for iron-sulfur cluster assembly
  hscB (PBPRA0753): Chaperone protein HscB
  hscA (PBPRA0754): Chaperone protein HscA
  fdx (PBPRA0755): ferredoxin, 2Fe-2S type, ISC system
  yfhJ (PBPRA0756): putative Fe-S cluster assembly protein
Operon erpA
  Site: ATACTTGAACAAGTTAGTCAGGTAT at -68 (score 7.1)
  erpA (PBPRA0531): ErpA, essential respiratory protein A / probable iron binding protein from the HesB_IscA_SufA family

Biological process: Iron-sulfur cluster biogenesis
Effector: Iron-sulfur cluster redox state
Regulator family: Rrf2
Regulator locus tag: PBPRA0749
Regulog: IscR - Vibrionales
